Reaction: acetyl-CoA (MNXM1104266) + L-glutamate (MNXM741173) = N-acetyl-L-glutamate (MNXM1370620) + H(+) (MNXM1) + CoA (MNXM727276)
Mass and charge balanced.
Compounds:
- acetyl-CoA (MNXM1104266; chebi:57288), C23H34N7O17P3S, charge -4, SMILES CC(=O)SCCNC(=O)CCNC(=O)[C@H](O)C(C)(C)COP(=O)([O-])OP(=O)([O-])OC[C@H]1O[C@@H](N2C=NC3=C2N=CN=C3N)[C@H](O)[C@@H]1OP(=O)([O-])[O-]
- L-glutamate (MNXM741173; chebi:29985), C5H8NO4, charge -1, SMILES [NH3+][C@@H](CCC(=O)[O-])C(=O)[O-]
- N-acetyl-L-glutamate (MNXM1370620; chebi:44337), C7H9NO5, charge -2, SMILES CC(=O)N[C@@H](CCC(=O)[O-])C(=O)[O-]
- H(+) (MNXM1; mnx:PROTON), H, charge 1, SMILES [H+]
- CoA (MNXM727276; chebi:57287), C21H32N7O16P3S, charge -4, SMILES CC(C)(COP(=O)([O-])OP(=O)([O-])OC[C@H]1O[C@@H](N2C=NC3=C2N=CN=C3N)[C@H](O)[C@@H]1OP(=O)([O-])[O-])[C@@H](O)C(=O)NCCC(=O)NCCS

The same reaction in each source database:
- BiGG: N-Acetyl-L-glutamate + Coenzyme A + H+ = Acetyl-CoA + L-Glutamate
- BiGG: Coenzyme A + H+ + N-Acetyl-L-glutamate = Acetyl-CoA + L-Glutamate
- KEGG: Acetyl-CoA + L-Glutamate <=> CoA + N-Acetyl-L-glutamate
- MetaCyc: acetyl-CoA + L-glutamate => N-acetyl-L-glutamate + coenzyme A + H+
- Rhea: L-glutamate + acetyl-CoA = N-acetyl-L-glutamate + CoA + H(+)
- SABIO-RK: L-Glutamate + Acetyl-CoA = Coenzyme A + N-Acetyl-L-glutamate
- ModelSEED: Acetyl-CoA + L-Glutamate = CoA + H+ + N-Acetyl-L-glutamate
- VMH: L-glutamate + Acetyl-CoA => h + Coenzyme A + N-acetyl-L-glutamate(2-)

Names: N-acetylglutamate synthase; N acteylglutamate synthase mitochondrial; Acetylglutamic synthetase; acetyl-CoA:L-glutamate N-acetyltransferase; AGAS; Acetyl-CoA:L-glutamate N-acetyltransferase; Amino-acid N-acetyltransferase; Amino-acid acetyltransferase; N-acetyl-L-glutamate synthetase; N-acetylglutamate synthetase; N-acteylglutamate synthase; R00259; acetylglutamate acetylglutamate synthetase; acetylglutamic synthetase; amino acid acetyltransferase; amino-acid N-acetyltransferase; amino-acid n-acetyltransferase; glutamate N-acetyltransferase / amino-acid N-acetyltransferase; ECM40_1; rxn466_p; phosphinothricin acetyltransferase; carbamoyl-phosphate synthase (ammonia)
EC numbers: 2.3.1.1 (amino-acid N-acetyltransferase); 2.3.1.183 (phosphinothricin acetyltransferase); 6.3.4.16 (carbamoyl-phosphate synthase (ammonia))
Source identifiers: BiGG ACGS, BiGG ACGSm, BiGG AGAS_h, KEGG R00259, MetaCyc N-ACETYLTRANSFER-RXN, Rhea 24292, SABIO-RK 764, ModelSEED rxn00192, ModelSEED rxn30107, ModelSEED rxn33610, VMH ACGS, VMH ACGSm
MetaNetX MNXR190531
